Regulon: PUR regulon
Species: Shewanella pealeana ATCC 700345
Database: RegPrecise 3
Biological process: Purine metabolism
Regulator family: [Other]
Regulog: PUR - Shewanellaceae
Regulator type: Transcription factor
Size: 8 genes in 4 operons
Method: comparative genomics reconstruction; positions are relative to the first gene's start codon

Regulated operons:
- gcvT-gcvH-gcvP. Site: TATAATTTCGCCGCATTTTA at -164 (score 5.6). Genes: gcvT (Spea_3303): Aminomethyltransferase (glycine cleavage system T protein) (EC 2.1.2.10); gcvH (Spea_3302): Glycine cleavage system H protein; gcvP (Spea_3301): Glycine dehydrogenase [decarboxylating] (glycine cleavage system P protein) (EC 1.4.4.2).
- guaB-guaA. Site: TATAATCTCGCCGCAATATT at -56 (score 4.3). Genes: guaB (Spea_1313): Inosine-5'-monophosphate dehydrogenase (EC 1.1.1.205); guaA (Spea_1314): GMP synthase [glutamine-hydrolyzing] (EC 6.3.5.2).
- purM-purN. Site: TAGAATGGCGCCGCGTAAAA at -58 (score 5). Genes: purM (Spea_2577): Phosphoribosylformylglycinamidine cyclo-ligase (EC 6.3.3.1); purN (Spea_2578): Phosphoribosylglycinamide formyltransferase (EC 2.1.2.2).
- tsx. Site: TAGAATGCGACGCCATAAAA at -80 (score 5). Genes: tsx (Spea_3049): nucleoside-specific channel-forming protein, Tsx.
